Heme O biosynthesis in Prochlorococcus marinus (strain SARG / CCMP1375 / SS120)

Class: Porphyrin-containing compound metabolism

Sub-pathway: heme O from protoheme
Step 1 of 1: Protoheme IX farnesyltransferase, gene ctaB (Pro_0444), UniProt Q7VDD5, EC 2.5.1.141
  heme b + (2E,6E)-farnesyl diphosphate + H2O = Fe(II)-heme o + diphosphate [RHEA:28070]
  Location: Cell inner membrane; Multi-pass membrane protein
  Evidence for the pathway: by sequence model
